Cnih3 (MGI:MGI:1920228)
GO-CAM causal activity model. Organism: Mus musculus.

Annotated activities:
- Cnih3 has channel regulator activity [GO_REF:0000008]
- Cnih3 acts causally upstream of or within synaptic transmission, glutamatergic [GO_REF:0000008]
- Cnih3 acts causally upstream of or within regulation of membrane potential [GO_REF:0000008]
- Cnih3 acts causally upstream of or within localization within membrane [GO_REF:0000008]
Other statements:
- Cnih3 (part of AMPA glutamate receptor complex) [GO_REF:0000008]